MNXR168806: reaction in the MetaNetX namespace

Reaction: S-adenosyl-L-homocysteine (MNXM1102167) + H(+) (MNXM1) + 1,2-di-(9Z-octadecenoyl)-sn-glycero-3-phospho-N,N-dimethylethanolamine (MNXM72998) = S-adenosyl-L-methionine (MNXM1363767) + 1,2-di-(9Z-octadecenoyl)-sn-glycero-3-phospho-N-methylethanolamine (MNXM72986)
Mass and charge balanced.
Compounds:
- S-adenosyl-L-homocysteine (MNXM1102167; chebi:57856), C14H20N6O5S, charge 0, SMILES NC1=NC=NC2=C1N=CN2[C@@H]1O[C@H](CSCC[C@H]([NH3+])C(=O)[O-])[C@@H](O)[C@H]1O
- H(+) (MNXM1; mnx:PROTON), H, charge 1, SMILES [H+]
- 1,2-di-(9Z-octadecenoyl)-sn-glycero-3-phospho-N,N-dimethylethanolamine (MNXM72998; chebi:85680), C43H82NO8P, charge 0, SMILES CCCCCCCC/C=C\CCCCCCCC(=O)OC[C@H](COP(=O)([O-])OCC[NH+](C)C)OC(=O)CCCCCCC/C=C\CCCCCCCC
- S-adenosyl-L-methionine (MNXM1363767; chebi:59789), C15H23N6O5S, charge 1, SMILES C[S+](CC[C@H]([NH3+])C(=O)[O-])C[C@H]1O[C@@H](N2C=NC3=C2N=CN=C3N)[C@H](O)[C@@H]1O
- 1,2-di-(9Z-octadecenoyl)-sn-glycero-3-phospho-N-methylethanolamine (MNXM72986; chebi:85679), C42H80NO8P, charge 0, SMILES CCCCCCCC/C=C\CCCCCCCC(=O)OC[C@H](COP(=O)([O-])OCC[NH2+]C)OC(=O)CCCCCCC/C=C\CCCCCCCC

The same reaction in each source database:
- Rhea 46112: 1,2-di-(9Z-octadecenoyl)-sn-glycero-3-phospho-N-methylethanolamine + S-adenosyl-L-methionine = 1,2-di-(9Z-octadecenoyl)-sn-glycero-3-phospho-N,N-dimethylethanolamine + S-adenosyl-L-homocysteine + H(+)
